Pathway: glycogen biosynthesis
Organism: Mus musculus (Mouse)

Class: Glycan biosynthesis

Member: 1,4-alpha-glucan-branching enzyme, gene Gbe1, UniProt Q9D6Y9, EC 2.4.1.18
  Transfers a segment of a (1->4)-alpha-D-glucan chain to a primary hydroxy group in a similar glucan chain.
  Evidence for the pathway: by similarity
Member: Glycogenin-1, gene Gyg1, UniProt Q9R062, EC 2.4.1.186
  L-tyrosyl-[glycogenin] + UDP-alpha-D-glucose => alpha-D-glucosyl-L-tyrosyl-[glycogenin] + UDP + H(+) [RHEA:23360]
  [1,4-alpha-D-glucosyl](n)-L-tyrosyl-[glycogenin] + UDP-alpha-D-glucose => [1,4-alpha-D-glucosyl](n+1)-L-tyrosyl-[glycogenin] + UDP + H(+) [RHEA:56560]
  Cofactors: Mn(2+)
  Location: Cytoplasm. Nucleus
  Function: Glycogenin participates in the glycogen biosynthetic process along with glycogen synthase and glycogen branching enzyme. It catalyzes the formation of a short alpha (1,4)-glucosyl chain covalently attached via a glucose 1-O-tyrosyl linkage to internal tyrosine residues and these chains act as primers for the elongation reaction catalyzed by glycogen synthase.
  Evidence for the pathway: by similarity
Member: Glycogen [starch] synthase, muscle, gene Gys1, UniProt Q9Z1E4, EC 2.4.1.11
  [(1->4)-alpha-D-glucosyl](n) + UDP-alpha-D-glucose => [(1->4)-alpha-D-glucosyl](n+1) + UDP + H(+) [RHEA:18549]
  Regulation: Allosteric activation by glucose-6-phosphate. Phosphorylation reduces the activity towards UDP-glucose. When in the non-phosphorylated state, glycogen synthase does not require glucose-6-phosphate as an allosteric activator; when phosphorylated it does (By similarity).
  Function: Glycogen synthase participates in the glycogen biosynthetic process along with glycogenin and glycogen branching enzyme. Extends the primer composed of a few glucose units formed by glycogenin by adding new glucose units to it. In this context, glycogen synthase transfers the glycosyl residue from UDP-Glc to the non-reducing end of alpha-1,4-glucan.
  Evidence for the pathway: by similarity
Member: Glycogen [starch] synthase, liver, gene Gys2, UniProt Q8VCB3, EC 2.4.1.11
  [(1->4)-alpha-D-glucosyl](n) + UDP-alpha-D-glucose => [(1->4)-alpha-D-glucosyl](n+1) + UDP + H(+) [RHEA:18549] PMID:24982189
  Regulation: Allosteric activation by glucose-6-phosphate. Phosphorylation reduces the activity towards UDP-glucose. When in the non-phosphorylated state, glycogen synthase does not require glucose-6-phosphate as an allosteric activator; when phosphorylated it does (By similarity).
  Evidence for the pathway: experimental (PMID:24982189)
Member: UTP--glucose-1-phosphate uridylyltransferase, gene Ugp2, UniProt Q91ZJ5, EC 2.7.7.9
  alpha-D-glucose 1-phosphate + UTP + H(+) => UDP-alpha-D-glucose + diphosphate [RHEA:19889]
  Location: Cytoplasm
  Function: UTP--glucose-1-phosphate uridylyltransferase catalyzing the conversion of glucose-1-phosphate into UDP-glucose, a crucial precursor for the production of glycogen.
  Evidence for the pathway: by similarity
